Organism: Bos taurus
Type: enzyme
General function: Involved in SMAD binding

Associated metabolites:
Zinc; Retinoic acid; 9-cis-Retinoic acid; Retinoyl b-glucuronide; 13-cis-Retinoic acid

Protein: LOC100138545 protein (gene LOC100138545, UniProt A6QQE3, BMDBP01886)